Foropafant
Rattus norvegicus, Comparative Toxicogenomics Database, MeSH C071317

Interactions in context:
- Foropafant binds to and results in decreased activity of PAFAH1B1 protein (PMID 9179376)
